Lipid metabolism/ other

Organism: Bacillus subtilis 168
Source: SubtiWiki functional category

Genes and their functions:
- cypC (BSU_02100): biosynthesis of beta-hydroxy fatty acid for lipopeptides
   product: fatty acid beta-hydroxylating cytochrome P450, protection against paraquat stress
   reaction: hydroxylation of a long-chain fatty acid (e.g. myristic acid) at the alpha- and beta-positions using hydrogen peroxide as an oxidant [PMID 12519760]; 1,2-saturated fatty acid + H2O2 => 2-hydroxy fatty acid + H2O (according to UniProt); 2,3-saturated fatty acid + H2O2 => 3-hydroxy fatty acid + H2O (according to UniProt)
   cofactors: heme [PMID 40892117]
- des (BSU_19180): adaptation of membrane fluidity at low temperatures
   product: phospholipid desaturase
   reaction: introduces double bonds into long chain fatty acids [PMID 21665975]
   cofactors: des receives electrons from ferredoxin (fer) or from either of the two flavodoxins, ykuN or ykuP, the three proteins can functionally replace each other [PMID 21665975]
   localization: integral membrane protein [PMID 21665975]
- desK (BSU_19190): regulation of cold shock expression of des
   product: two-component sensor kinase
   reaction: autophosphorylation, phosphorylation of desR; ATP + desK L-histidine => ADP + desK-N-phospho-L-histidine (according to UniProt)
   cofactors: Mg2+ [PMID 36693130]
   effectors: unsaturated fatty acids are negative effectors of the system; acidic pH results in protonation of glutamate residues and breaking of intramolecular salt bridges, this results in helix destabilization, desR will not be activated [PMID 32823946]
   modification: autophosphorylation on a His residue
   localization: membrane (transmembrane segments)
- desR (BSU_19200): regulation of cold shock expression of des
   product: two-component response regulator
   reaction: transcription activation of the des operon when phosphorylated by desK
   modification: phosphorylated by desK on an Asp residue
- fatR (BSU_27170): unknown
   product: transcriptional repressor of the fatR-yrhJ operon (TetR family)
   modification: phosphorylated by ptkA on Tyr-45, this results in displacement of FatR from the DNA [PMID 23939619]
- gtaB (BSU_35670): biosynthesis of teichoic acid
   product: UTP-glucose-1-phosphate uridylyltransferase
   EC: 2.7.7.9
   reaction: produces UDP-glucose from UTP and glucose-1-phosphate [PMID 33556370]
   modification: phosphorylated on Arg-76 [PMID 22517742]; phosphorylated on ser/ thr/ tyr [PMID 16493705]
- pcrB (BSU_06600): unknown
   product: heptaprenylglyceryl phosphate synthase
   reaction: production of heptaprenylglyceryl phosphate from heptaprenyl diphosphate and glycerol-1-phosphate [PMID 23322418]; all-trans-heptaprenyl diphosphate + sn-glycerol 1-phosphate => 3-heptaprenyl-sn-glycero-1-phosphate + diphosphate (according to UniProt)
- pgcA (BSU_09310): interconversion of glucose 6-phosphate and alpha-glucose 1-phosphate
   product: alpha-phosphoglucomutase
   EC: 5.4.2.2
   reaction: α-D-glucose 1-phosphate => α-D-glucose 6-phosphate (according to UniProt); D-glucosamine 6-phosphate => α-D-glucosamine 1-phosphate (secondary activity, this activity is increased by a G47S mutation) [PMID 31589605]
   modification: phosphorylated on ser/ thr/ tyr [PMID 16493705], [PMID 17726680]
- trhA (BSU_21790): control of membrane homeostasis
   product: progestin and AdipoQ receptors (PAQRs) homolog
   localization: cell membrane (according to UniProt)
- ugtP (BSU_21920): synthesis of glucolipids and anchoring of lipoteichoic acid, inhibition of ftsZ assembly
   product: UDP-glucose diacylglycerol glucosyltransferase
   EC: 2.4.1.315
   reaction: 1,2-diacyl-3-O-(β-D-glucopyranosyl)-sn-glycerol + UDP-α-D-glucose => 1,2-diacyl-3-O-(β-D-Glc-(1→6)-β-D-Glc)-sn-glycerol + H+ + UDP (according to UniProt); 1,2-diacyl-3-O-(β-D-Glc-(1→6)-β-D-Glc)-sn-glycerol + UDP-α-D-glucose => 1,2-diacyl-3-O-(β-D-Glc-(1→6)-β-D-Glc-(1→6)-β-D-Glc)-sn-glycerol + H+ + UDP (according to UniProt); 1,2-diacyl-sn-glycerol + UDP-α-D-glucose => 1,2-diacyl-3-O-(β-D-glucopyranosyl)-sn-glycerol + H+ + UDP (according to UniProt); the interaction with ftsZ results in inhibition of cell division and an increase of cell size [PMID 22931116]
   effectors: oligomerization of ugtP is inhibited by UDP-Glc and by interaction with ftsZ [PMID 22931116]; the amounts of ugtP are reduced about threefold during growth with poor carbon sources due to clpP-dependent degradation (this requires most likely clpX as the chaperone, but clpC and clpE are also effective) [PMID 29625553]
   localization: membrane-bound protein, self-assembles into tightly wound spirals in vitro [PMID 17662947]; under nutrient rich conditions (increased concentration of UDP-Glc): throughout the cell, concentrated at the cell poles and/or the cytokinetic ring, interaction with ftsZ [PMID 22931116]; under nutrient poor conditions: forms punctate foci (oligomers), no interaction with ftsZ [PMID 22931116]
- yetO (BSU_07250): fatty acid metabolism
   product: NADPH-cytochrome P450 reductase
   EC: 1.6.2.4
   reaction: oxidation of even- and odd-chain saturated and unsaturated fatty acids to the respective omega-3, omega-2 and omega-1 hydroxylated fatty acids [PMID 15375636]; alkane + O2 + reduced [NADPH—hemoprotein reductase] => primary alcohol + H+ + H2O + oxidized [NADPH—hemoprotein reductase] (according to UniProt); NADPH + 2 oxidized [cytochrome P450] => H+ + NADP+ + 2 reduced [cytochrome P450] (according to UniProt)
   cofactors: FAD (according to UniProt)
   localization: cytoplasm (according to Swiss-Prot)
- yjiB (BSU_12210): oxidation of fatty acids
   product: monooxygenase CYP109B1
   reaction: oxidation of saturated fatty acids (conversion up to 99%) and their methyl and ethyl esters (conversion up to 80%) at subterminal positions with a preference for the carbon atoms C11 and C12 counted from the carboxyl group [PMID 20186410]
- yrhJ (BSU_27160): fatty acid metabolism
   product: NADPH-cytochrome P450 reductase
   EC: 1.6.2.4
   reaction: hydroxylates medium-chain fatty acids in subterminal positions [PMID 14741768]; organic molecule + O2 + reduced [NADPH—hemoprotein reductase] => alcohol + H+ + H2O + oxidized [NADPH—hemoprotein reductase] (according to UniProt); NADPH + 2 oxidized [cytochrome P450] => H+ + NADP+ + 2 reduced [cytochrome P450] (according to UniProt)
   localization: cytoplasm (according to UniProt)

Parent categories: Metabolism > Lipid metabolism
